Glutamate metabolism;Glutathione metabolism in Streptomyces coelicolor A3(2)
Subsystem of Sco-GEM, a genome-scale metabolic model of Streptomyces coelicolor A3(2). It holds 1 reaction and 1 gene.
The model file names no subsystems; reactions are grouped by the subsystem or pathway that their identifiers have in BiGG, VMH, KEGG or MetaCyc, so a group may be only a fragment of its pathway.

- ATP + L-Cysteine + L-Glutamate => ADP + gamma-L-glutamyl-L-cysteine + H+ + Phosphate in the cytoplasm. glutamate--cysteine ligase;glutamate-cysteine ligase;glutamatemdashcysteine ligase;gamma-glutamylcysteine synthetase (EC 6.3.2.2), encoded by G_SCO0910 [SCO0910].